Reaction: Nicotinoylhydroxamic acid (MNXM168697) + NH4(+) (MNXM729302) = nicotinamide (MNXM216) + hydroxylamine (MNXM730229)
Not balanced or not checked.
Compounds:
- Nicotinoylhydroxamic acid (MNXM168697; sabiorkM:24924)
- NH4(+) (MNXM729302; chebi:28938), H4N, charge 1, SMILES [H][N+]([H])([H])[H]
- nicotinamide (MNXM216; chebi:17154), C6H6N2O, charge 0, SMILES NC(=O)C1=CC=CN=C1
- hydroxylamine (MNXM730229; chebi:15429), H3NO, charge 0, SMILES [H]ON([H])[H]

The same reaction in each source database:
- SABIO-RK: Nicotinamide + Hydroxylamine = NH3 + Nicotinoylhydroxamic acid

Names: amidase
EC numbers: 3.5.1.4 (amidase)
Source identifiers: SABIO-RK 10113
MetaNetX MNXR129451
